Drug: Tecarfarin sodium (USAN)
KEGG drug D09677

## Properties
- Formula: C21H13F6O5. Na
- Exact mass: 482.0565
- Mol weight: 482.30

## Efficacy
- Anticoagulant

## Targets
- VKORC1

## Pathways of the targets
- Ubiquinone and other terpenoid-quinone biosynthesis (hsa00130)

## Class
- Blood modifier agent
- DG01950  Antithrombotic agent
- DG01708  Coumarin anticoagulant
- DG01760  Warfarin and analog

## Classification
- Drug groups > Blood modifier agent > DG01950  Antithrombotic agent > DG01708  Coumarin anticoagulant > DG01760  Warfarin and analog > DG01390  Tecarfarin
- Target-based classification of drugs > Enzymes > Oxidoreductases (EC1) > Vitamin-K-epoxide reductase > VKORC1

## Comment
- Coumarin derivative
- Chemical structure group: DG01390

## Cross-references
- PubChem: 124490417
- LigandBox: D09677
